NadR regulon
Citrobacter koseri ATCC BAA-895, RegPrecise 3

Biological process: NAD biosynthesis
Effector: NAD
Regulator family: NadR
Regulator locus tag: CKO_03396
Regulog: NadR - Enterobacteriales
Regulator type: Transcription factor
Regulation mode: repressor
Size: 4 genes in 3 operons
Method: comparative genomics reconstruction; positions are relative to the first gene's start codon

Regulated operons:
- nadA-pnuC. Site: TGTTTAGCATATAAAACA at -88 (score 6.4). Genes: nadA (CKO_02390): Quinolinate synthetase (EC 4.1.99.-); pnuC (CKO_02389): Ribosyl nicotinamide transporter, PnuC-like.
- pncB. Site: TGTTTATTGTACTAAACG at -47 (score 5.9). Genes: pncB (CKO_02134): Nicotinate phosphoribosyltransferase (EC 2.4.2.11).
- nadB. Site: TGTTTAGTAAATTAAACA at -24 (score 6.4). Genes: nadB (CKO_00208): L-aspartate oxidase (EC 1.4.3.16).
